Reaction: 4-hydroxylamino-2,6-dinitrotoluene = 4-amino-2,6-dinitrotoluene + H2O
Not balanced or not checked.
Compounds:
- 4-hydroxylamino-2,6-dinitrotoluene (MNXM1803; chebi:20408), C7H7N3O5, charge 0, SMILES CC1=C([N+](=O)[O-])C=C(NO)C=C1[N+](=O)[O-]
- 4-amino-2,6-dinitrotoluene (MNXM3497; chebi:77424), C7H7N3O4, charge 0, SMILES CC1=C([N+](=O)[O-])C=C(N)C=C1[N+](=O)[O-]
- H2O (WATER; mnx:WATER), H2O, charge 0, SMILES [H]O[H]

The same reaction in each source database:
- ModelSEED: 2 H+ + 4-Hydroxylamino-2,6-dinitrotoluene = H2O + 4-Amino-2,6-dinitrotoluene

Names: RXN-9750.c

Source identifiers: ModelSEED rxn25809
MetaNetX MNXR177571
